MNXR193811: reaction in the MetaNetX namespace

Reaction: dTDP-beta-D-fucofuranose (MNXM1100508) + [beta-D-Fucf-(1->3)-beta-6DManHep-(1->3)]n-alpha-D-GlcNAc-PP-undecaprenol (MNXM1134142) = alpha-D-Fucf-(1->3)-[beta-D-Fucf-(1->3)-beta-6DManHep-(1->3)]n-alpha-D-GlcNAc-PP-undecaprenol (MNXM1134312) + dTDP (MNXM152)
Not balanced or not checked.
EC numbers: 2.4.1

The same reaction in each source database:
- MetaCyc RXN-22309: dTDP-beta-D-fucofuranose + [beta-D-Fucf-(1->3)-beta-6DManHep-(1->3)]n-alpha-D-GlcNAc-PP-undecaprenol => dTDP + alpha-D-Fucf-(1->3)-[beta-D-Fucf-(1->3)-beta-6DManHep-(1->3)]n-alpha-D-GlcNAc-PP-undecaprenol + H+
